POLE4 (Homo sapiens): relations recorded in Comparative Toxicogenomics Database
Pathway Commons computed the links between genes from records about chemicals. Many just mean that two genes share a chemical or a treatment in the cited papers.

POLE4 has its state changed by AQP7 [PMID 11972053, 32406909]; AQP9 [PMID 11972053, 19341753, 32406909]; AS3MT [PMID 28537708, 32406909]; CTSL [PMID 23968587, 32406909]; GSTO1 [PMID 16930657, 32406909]; OGA; PNP [PMID 12928150, 19248796, 32406909]; SLCO1B1 [PMID 16479312, 32406909].
POLE4 is affected by 4-phenylbutyric acid [PMID 14583596]; Arsenic Trioxide [PMID 20458559]; FR900359 [PMID 37730182]; aflatoxin B1 [PMID 27153756]; aristolochic acid A [PMID 33212167]; arsenite(3-) [PMID 32406909]; bisphenol A [PMID 32981897]; carbamazepine [PMID 24752500]; cobalt dichloride [PMID 19320972]; copper(II) sulfate [PMID 19549813]; coumarin [PMID 35688186]; cyclosporin A [PMID 25562108]; diclofenac [PMID 24752500]; dicrotophos [PMID 28302478]; entinostat [PMID 27188386]; enzyme inhibitor [PMID 23301498]; hydralazine [PMID 17183730]; paracetamol [PMID 29067470, 33387578]; progesterone [PMID 18037150]; sodium arsenite [PMID 34032870]; thimerosal [PMID 27188386]; valproic acid [PMID 17183730, 17292431, 23179753, 24935251, 25979313, 27188386 and 1 more].
POLE4 is in a complex with G3BP1.